MPA43 (SGD:S000005193)
Organism: Saccharomyces cerevisiae S288C
Type: Gene Ontology causal activity model

Annotated activities:
- MPA43 has no recorded molecular function [no data found: GO_REF:0000015]
- MPA43 has no recorded biological process [no data found: GO_REF:0000015]
Other statements:
- MPA43 (located in mitochondrion) [high throughput direct assay: PMID 14576278]